DCTN2: innate immunity interactions
Curated in InnateDB. Organism: Homo sapiens.

Complex of 5 interactors (physical association). coimmunoprecipitation, epithelial cell, cervical cancer cell line, PMID 17139249
DCTN2 interacts with Stat3 (physical association). pull down, epithelial cell, embryonic kidney cell line, PMID 24013128